Glycine biosynthesis in Prochlorococcus marinus (strain MIT 9303)

Class: Amino-acid biosynthesis

Sub-pathway: glycine from L-serine
Step 1 of 1: Serine hydroxymethyltransferase, gene glyA (P9303_24721), UniProt A2CCJ3, EC 2.1.2.1
  (6R)-5,10-methylene-5,6,7,8-tetrahydrofolate + glycine + H2O = (6S)-5,6,7,8-tetrahydrofolate + L-serine [RHEA:15481]
  Cofactors: pyridoxal 5'-phosphate
  Location: Cytoplasm
  Function: Catalyzes the reversible interconversion of serine and glycine with tetrahydrofolate (THF) serving as the one-carbon carrier. This reaction serves as the major source of one-carbon groups required for the biosynthesis of purines, thymidylate, methionine, and other important biomolecules. Also exhibits THF-independent aldolase activity toward beta-hydroxyamino acids, producing glycine and aldehydes, via a retro-aldol mechanism.
  Evidence for the pathway: by sequence model
